Butyrylthiocholine
Cavia porcellus, Comparative Toxicogenomics Database, MeSH D002092

Interactions in context:
- BCHE protein results in increased hydrolysis of Butyrylthiocholine (PMID 22407886)
